Relations of Homo sapiens NINJ2-AS1 in Comparative Toxicogenomics Database, through Pathway Commons

NINJ2-AS1 is affected by benzo[a]pyrene [PMID 32234424].